Scopoletin
Rattus norvegicus, Comparative Toxicogenomics Database, MeSH D012603

Scopoletin results in decreased expression of mRNA:
- Atf4 (PMID 34979142)

Scopoletin results in increased expression of mRNA:
- Hspa5 (PMID 34979142)

Interactions in context:
- Scopoletin inhibits the reaction [Ethanol results in decreased expression of ACAA1A mRNA] (PMID 26115886)
- Scopoletin inhibits the reaction [Ethanol results in decreased phosphorylation of ACACA protein] (PMID 26115886)
- Scopoletin inhibits the reaction [Ethanol results in decreased expression of ACOX1 mRNA] (PMID 26115886)
- Scopoletin inhibits the reaction [Ethanol results in decreased expression of ACSL1 mRNA] (PMID 26115886)
- Scopoletin inhibits the reaction [Ethanol results in decreased expression of ADIPOQ mRNA] (PMID 26115886)
- Scopoletin inhibits the reaction [Ethanol results in decreased expression of ADIPOQ protein] (PMID 26115886)
- Scopoletin inhibits the reaction [Ethanol results in decreased expression of ADIPOR2 mRNA] (PMID 26115886)
- Scopoletin inhibits the reaction [Ethanol results in decreased expression of ADIPOR2 protein] (PMID 26115886)
- Scopoletin inhibits the reaction [Glucose results in increased expression of BAX protein] (PMID 37619648)
- Scopoletin inhibits the reaction [Glucose results in decreased expression of BCL2 protein] (PMID 37619648)
- Scopoletin inhibits the reaction [Glucose results in increased cleavage of CASP3 protein] (PMID 37619648)
- Scopoletin inhibits the reaction [Glycochenodeoxycholic Acid results in increased activity of CASP3 protein] (PMID 34979142)
- Scopoletin inhibits the reaction [Glucose results in increased expression of CASP9 protein] (PMID 37619648)
- Scopoletin inhibits the reaction [Alcohols affects the expression of CIDEA mRNA] (PMID 26115886)
- Scopoletin inhibits the reaction [Glucose results in increased expression of CYCS protein] (PMID 37619648)
- Scopoletin inhibits the reaction [Glycochenodeoxycholic Acid results in increased expression of DDIT3 mRNA] (PMID 34979142)
- Scopoletin inhibits the reaction [Palmitic Acid results in increased expression of DDIT3 mRNA] (PMID 34979142)
- Scopoletin inhibits the reaction [Ethanol results in increased expression of FASN mRNA] (PMID 26115886)
- Scopoletin inhibits the reaction [Ethanol results in increased activity of GPT protein] (PMID 26115886)
- [Glycochenodeoxycholic Acid co-treated with Scopoletin] results in increased expression of HSPA5 mRNA (PMID 34979142)
- [Scopoletin co-treated with Palmitic Acid] results in increased expression of HSPA5 mRNA (PMID 34979142)
- Scopoletin inhibits the reaction [Ethanol results in decreased expression of IL10 protein] (PMID 26115886)
- Scopoletin inhibits the reaction [Ethanol results in increased expression of IL6 mRNA] (PMID 26115886)
- Scopoletin inhibits the reaction [Ethanol results in increased expression of IL6 protein] (PMID 26115886)
- Scopoletin inhibits the reaction [Ethanol results in increased phosphorylation of LIPE protein] (PMID 26115886)
- Scopoletin inhibits the reaction [Glycochenodeoxycholic Acid results in increased phosphorylation of MAPK1 protein] (PMID 34979142)
- Scopoletin inhibits the reaction [Palmitic Acid results in increased phosphorylation of MAPK1 protein] (PMID 34979142)
- Scopoletin inhibits the reaction [Glycochenodeoxycholic Acid results in increased phosphorylation of MAPK3 protein] (PMID 34979142)
- Scopoletin inhibits the reaction [Palmitic Acid results in increased phosphorylation of MAPK3 protein] (PMID 34979142)
- Scopoletin inhibits the reaction [Glucose results in increased phosphorylation of MAPK8 protein] (PMID 37619648)
- Scopoletin inhibits the reaction [Glycochenodeoxycholic Acid results in increased phosphorylation of MAPK8 protein] (PMID 34979142)
- Scopoletin inhibits the reaction [Palmitic Acid results in increased phosphorylation of MAPK8 protein] (PMID 34979142)
- Scopoletin inhibits the reaction [Ethanol results in increased expression of MYD88 mRNA] (PMID 26115886)
- Scopoletin inhibits the reaction [Glucose results in decreased expression of PARP1 protein] (PMID 37619648)
- Scopoletin inhibits the reaction [Ethanol results in increased expression of PNPLA2 mRNA] (PMID 26115886)
- Scopoletin inhibits the reaction [Ethanol results in decreased expression of PPARA mRNA] (PMID 26115886)
- Scopoletin inhibits the reaction [Ethanol results in increased expression of SREBF1 mRNA] (PMID 26115886)
- Scopoletin inhibits the reaction [Ethanol results in increased expression of TICAM1 mRNA] (PMID 26115886)
- Scopoletin inhibits the reaction [Ethanol results in increased expression of TLR4 mRNA] (PMID 26115886)
- Scopoletin inhibits the reaction [Ethanol results in increased expression of TNF mRNA] (PMID 26115886)
- Scopoletin inhibits the reaction [Ethanol results in increased expression of TNF protein] (PMID 26115886)
- UGT2B15 protein results in increased metabolism of Scopoletin (PMID 7574722)

Effects on cell and tissue processes:
- Scopoletin inhibits the reaction [Ethanol results in increased cholesterol biosynthetic process], in Liver (PMID 26115886)
- Scopoletin inhibits the reaction [Ethanol results in increased cholesterol biosynthetic process], in Adipose Tissue, White (PMID 26115886)
- Scopoletin inhibits the reaction [Alcohols results in increased lipid biosynthetic process], in Adipose Tissue, White (PMID 26115886)
- Scopoletin inhibits the reaction [Alcohols results in increased lipid biosynthetic process], in Liver (PMID 26115886)
- Scopoletin inhibits the reaction [Palmitic Acid results in increased necrotic cell death], in Hepatocytes, Cells, Cultured (PMID 34979142)
- Scopoletin inhibits the reaction [Glucose results in increased negative regulation of insulin secretion involved in cellular response to glucose stimulus], in Pancreas, Islets of Langerhans, Cell Line, Tumor (PMID 37619648)
- Scopoletin inhibits the reaction [Glucose results in increased positive regulation of apoptotic process], in Pancreas, Islets of Langerhans, Cell Line, Tumor (PMID 37619648)
- Scopoletin inhibits the reaction [Glucose results in increased positive regulation of cell death], in Pancreas, Islets of Langerhans, Cell Line, Tumor (PMID 37619648)
- Scopoletin inhibits the reaction [Glucose results in increased positive regulation of lipid catabolic process], in Pancreas, Islets of Langerhans, Cell Line, Tumor (PMID 37619648)
- Scopoletin inhibits the reaction [Glucose results in increased positive regulation of nitric oxide biosynthetic process], in Pancreas, Islets of Langerhans, Cell Line, Tumor (PMID 37619648)
- Scopoletin inhibits the reaction [[Glycochenodeoxycholic Acid affects reactive oxygen species metabolic process] which results in increased abundance of Reactive Oxygen Species], in Hepatocytes, Cells, Cultured (PMID 34979142)
- Scopoletin inhibits the reaction [[Palmitic Acid affects reactive oxygen species metabolic process] which results in increased abundance of Reactive Oxygen Species], in Hepatocytes, Cells, Cultured (PMID 34979142)
- Scopoletin inhibits the reaction [Ethanol results in increased triglyceride biosynthetic process], in Adipose Tissue, White (PMID 26115886)
- Scopoletin inhibits the reaction [Ethanol results in increased triglyceride biosynthetic process], in Liver (PMID 26115886)
- Scopoletin inhibits the reaction [Ethanol results in increased triglyceride biosynthetic process], in Serum (PMID 26115886)
